Organism: Sodalis glossinidius (strain morsitans)

Sub-pathway: CDP-diacylglycerol from sn-glycerol 3-phosphate
Step 1 of 3: Glycerol-3-phosphate acyltransferase, gene plsB (SG2142), UniProt Q2NR08, EC 2.3.1.15
  sn-glycerol 3-phosphate + an acyl-CoA = a 1-acyl-sn-glycero-3-phosphate + CoA [RHEA:15325]
  Location: Cell inner membrane; Peripheral membrane protein; Cytoplasmic side
  Evidence for the pathway: by sequence model

Pathway: CDP-diacylglycerol biosynthesis (phospholipid metabolism) in Sodalis glossinidius (strain morsitans).
